Curated chemical-gene interactions, Comparative Toxicogenomics Database
Organism: Homo sapiens

The compound results in decreased activity of protein:
- AKR1B1 (PMID 21334316)
- AKR1B10 (PMID 18325492)

The compound results in decreased activity of protein mutant form:
- AKR1B10 (PMID 18325492)

Interactions in context:
- [the compound results in decreased activity of AKR1B1 protein] inhibits the reaction [Antigens, Plant results in increased abundance of Reactive Oxygen Species] (PMID 21334316)
- [the compound results in decreased activity of AKR1B1 protein] inhibits the reaction [Antigens, Plant results in increased secretion of Dinoprostone] (PMID 21334316)
- [the compound results in decreased activity of AKR1B1 protein] which results in decreased susceptibility to Antigens, Plant (PMID 21334316)
- the compound inhibits the reaction [AKR1B10 protein results in increased reduction of Daunorubicin] (PMID 19028477)
- the compound inhibits the reaction [AKR1B10 protein results in increased reduction of Glyceraldehyde] (PMID 19028477)
- the compound inhibits the reaction [Antigens, Plant results in increased secretion of CXCL8 protein] (PMID 21334316)
- the compound inhibits the reaction [Antigens, Plant results in increased secretion of IL6 protein] (PMID 21334316)

Compound: zopolrestat (MeSH C067172)
